# Pak1 (p21 (RAC1) activated kinase 1)

Organism: Rattus norvegicus
Source: PhosphoSitePlus kinase-substrate dataset
Notation: residue and position, then seven residues on each side, with modifiable residues in lower case

Substrates (10):
- Arhgef7 (Rho guanine nucleotide exchange factor 7): T526 EFAVRKStAALEEDA in RhoGEF67_u2 (in vitro, human kinase)
- Ctbp1 (C-terminal binding protein 1): S147 REGTRVQsVEQIREV in 2-Hacid_dh_C; 2-Hacid_dh (in vivo, human kinase)
- Map2k1 (mitogen activated protein kinase kinase 1): S298 RtPGRPLsSYGMDSR in Pkinase (in vivo)
- Nf2 (NF2, moesin-ezrin-radixin like (MERLIN) tumor suppressor): S514 DTDMKRLsMEIEKEK in ERM_C (in vivo)
- Pak1 (p21 (RAC1) activated kinase 1): S21 APPMRNTsTMIGAGS (in vitro); T422 PEQSKRstMVGTPYW in Pkinase (in vivo and in vitro); S198 PRPEHTKsVYTRsVI (in vitro); S203 TKsVYTRsVIEPLPV (in vitro); S144 SNSQKYMsFTDKsAE (in vitro)
- Ppp1r12a (protein phosphatase 1, regulatory subunit 12A): T697 ARQSRRstQGVTLTD (in vitro, human kinase)
- Ppp1r14a (protein phosphatase 1, regulatory (inhibitor) subunit 14A): T38 QKRHARVtVkYDRRE in PP1_inhibitor (in vitro, human kinase)
- Prkd1 (protein kinase D1): S203 GVRRRRLsNVsLTGL (in vivo)
- Shtn1 (shootin 1): S101 NKTLKRIsMLYMAKL (in vivo); S249 QNKLKRQsHLLLQSS (in vivo); S101 NKTLKRIsMLYMAKL (in vitro, human kinase); S249 QNKLKRQsHLLLQSS (in vitro, human kinase)
- Syn1 (synapsin I): S9 NYLRRRLsDSNFMAN in Synapsin_N (in vitro); S603 AGPIRQAsQAGPGPR (in vivo)
